CDC20B: innate immunity interactions
Curated in InnateDB. Organism: Homo sapiens.

TRIM23 interacts with CDC20B (physical association). two hybrid, PMID 25416956